Organism: Homo sapiens
Source: CORUM
Cell line: in vitro
Purification: x-ray crystallography
Reference: PMID 19674967

Subunits (2):
- PTH (parathyroid hormone): Parathyroid hormone
- PTH1R (parathyroid hormone 1 receptor): Parathyroid hormone/parathyroid hormone-related peptide receptor

Complex: PTH-PTH1R complex
Parathyroid hormone (PTH) and PTH-related protein (PTHrP) are two related peptides that control calcium/phosphate homeostasis and bone development, respectively, through activation of the PTH/PTHrP receptor (PTH1R), a class B G protein-coupled receptor (PMID: 19674967). The BRET and FRET experiments in COS cells provide strong biophysical evidence that intact PTH1R can oligomerize in cells. PTH binding disrupted receptor oligomerization (PMID: 20172855).
Functions: G protein-coupled receptor signaling pathway; phosphate ion homeostasis; calcium ion homeostasis; bone development
Disease: Both parathyroid hormone (PTH) and PTH-related protein (PTHrP) hold clinical interest for their capacities to stimulate bone formation (PMID: 19674967).
Drugs: Teriparatide, a recombinant human parathyroid hormone 1–34 (PTH1–34), is a synthetic analog of PTH (PMID: 36482086). Parathyroid hormone (PTH) is a peptide that controls calcium/phosphate homeostasis and bone development, respectively, through activation of the PTH receptor (PTH1R) (PMID: 19674967). Abaloparatide is an analog of human parathyroid hormone-related protein (PTHrP) and acts as an agonist at the type 1 parathyroid hormine receptor (PTH1R) (PMID: 31136739).
